# Doxepin
KEGG compound C06971

Properties
- Formula: C19H21NO
- Exact mass: 279.1623
- Mol weight: 279.38

Comment
- Same as: D07875

Cross-references
- CAS: 1668-19-5
- PubChem: 9185
- PDB-CCD: 5EH[PDBj]
- NIKKAJI: J9.508G
